Relations of Homo sapiens TAFA5 in Comparative Toxicogenomics Database, through Pathway Commons
Pathway Commons computed the links between genes from records about chemicals. Many just mean that two genes share a chemical or a treatment in the cited papers.

TAFA5 has its expression controlled by NOG [PMID 27188386].
TAFA5 is affected by 4,4'-sulfonyldiphenol [PMID 31601247]; 8-Br-cAMP [PMID 22079614]; Aflatoxin B2 alpha [PMID 30157460]; Arsenic [PMID 25304211]; Arsenic Trioxide [PMID 20458559]; CGP 52608 [PMID 28238834]; N-methyl-4-phenylpyridinium [PMID 24810058]; acrylamide [PMID 32763439]; aflatoxin B1 [PMID 30157460]; all-trans-retinoic acid [PMID 21934132]; benzo[a]pyrene [PMID 20106945, 21632981, 27901495]; benzo[e]pyrene [PMID 30157460]; bisphenol A [PMID 30903817, 31601247]; cadmium atom [PMID 35301059]; cisplatin [PMID 27392435]; clothianidin [PMID 31626844]; copper(II) sulfate [PMID 19549813]; cyclosporin A [PMID 25562108, 27989131]; dorsomorphin [PMID 27188386]; fulvestrant [PMID 31601247]; methapyrilene [PMID 30157460]; methylmercury chloride [PMID 26272509, 27188386]; nickel atom [PMID 25583101]; phenylmercury acetate [PMID 26272509, 27188386]; quercetin [PMID 21632981].
TAFA5 is affected by resorcinol [PMID 22623647]; silicon dioxide [PMID 23806026, 25895662]; valproic acid [PMID 19101580, 25979313, 29154799].
TAFA5 is in a complex with RORA.